Organism: Saccharomyces cerevisiae S288C
Assembly: Heteroheptamer

Components:
- GID7 (GID complex subunit 7, UniProt P25569), 1 copy
- GID8 (GID complex subunit 8, UniProt P40208), 1 copy
- FYV10 (GID complex subunit 9, UniProt P40492), 1 copy
- VID28 (GID complex subunit 5, UniProt P40547), 1 copy
- VID30 (GID complex subunit 1, UniProt P53076), 1 copy
- RMD5 (E3 ubiquitin-protein ligase RMD5, UniProt Q12508), 1 copy
- YLR149C (Uncharacterized protein YLR149C, UniProt Q99296), 1 copy

EC: 2.3.2.27
PDB structures: 7nsb, 7ns4
EMDB maps: EMD-12563, EMD-12560
Evidence: biological system reconstruction evidence based on paralogy evidence used in manual assertion (ECO:0005546)
References: PMID 33974913, PMID 31708416, PMID 33905682, PMID 22645139, PMID 12686616, PMID 22044534

Complex: GID E3 ubiquitin ligase complex, GID11 variant
Complex Portal accession: CPX-7885

E3 ubiquitin ligase complex that triggers polyubiquitylation and subsequent proteasomal degradation of selected substrates. The complex functions as the N-recognin of the Pro/N-degron pathway and preferably recognizes substrates with threonine or serine residues at the N terminus, including the phosphate metabolism protein PHM8 (P40025), phosphoglycerate mutase 3 (Q12326) and the proteasome activator BLM10 (P43583).

Properties: A scaffold formed by VID30, VID28, and GID8, the RMD5/GID9 RING heterodimer and GID7, which has the ability to stimulate oligomeric complex formation, together form a dormant inactive GID core complex (the anticipatory GID-Ant complex).

Gene Ontology: GID complex (GO:0034657); proteasome-mediated ubiquitin-dependent protein catabolic process (GO:0043161); ubiquitin binding (GO:0043130); ubiquitin protein ligase activity (GO:0061630)